Protein: SMCR8 (SMCR8-C9orf72 complex subunit)
Species: Homo sapiens
Database: PhosphoSitePlus regulatory sites
Protein type: Unknown function
UniProt: Q8TEV9

Modified sites with a known effect (2):
- S402 phosphorylation: QDRPPSSsLEECPIP | process: autophagy, induced | PMID 27103069
- T796 phosphorylation: ASPAGAGtLHALSRY | process: autophagy, induced | PMID 27103069
